Compound: Isobrucein A
KEGG compound C08769

Properties
* Formula: C26H34O11
* Exact mass: 522.2101
* Mol weight: 522.54

Classification
* Phytochemical compounds > Terpenoids > Triterpenoids (C30) > Dammarenes

Cross-references
* CAS: 57629-50-2
* PubChem: 10962
* KNApSAcK: C00003717
* NIKKAJI: J40.237K
